MNXR206075: reaction in the MetaNetX namespace

Reaction: (6S)-5,6,7,8-tetrahydrofolate (MNXM1103936) + Methylcorrinoid iron sulfur protein (MNXM1561002) + H(+) (MNXM1) = 5-methyltetrahydrofolic acid (MNXM1363962) + Corrinoid Iron sulfur protein (MNXM1563928)
Mass and charge balanced.
Compounds:
- (6S)-5,6,7,8-tetrahydrofolate (MNXM1103936; chebi:57453), C19H21N7O6, charge -2, SMILES NC1=NC2=C(N[C@@H](CNC3=CC=C(C(=O)N[C@@H](CCC(=O)[O-])C(=O)[O-])C=C3)CN2)C(=O)N1
- Methylcorrinoid iron sulfur protein (MNXM1561002; vmhM:mecfsp), C20H3CoN4*21, charge 1, SMILES [*]/C1=C2/N=C(/C([*])=C3\N=C(/C([*])=C4\N([Co+]C)C([*])(C([*])([*])C4([*])[*])C4([*])N=C1C([*])([*])C4([*])[*])C([*])([*])C3([*])[*])C([*])([*])C2([*])[*]
- H(+) (MNXM1; mnx:PROTON), H, charge 1, SMILES [H+]
- 5-methyltetrahydrofolic acid (MNXM1363962; chebi:15641), C20H25N7O6, charge 0, SMILES CN1C2=C(N=C(N)NC2=O)NCC1CNC1=CC=C(C(=O)N[C@@H](CCC(=O)O)C(=O)O)C=C1
- Corrinoid Iron sulfur protein (MNXM1563928; vmhM:cfesp), C19CoN4*21, charge 0, SMILES [*]/C1=C2/N=C(/C([*])=C3\N=C(/C([*])=C4\N([Co])C([*])(C([*])([*])C4([*])[*])C4([*])N=C1C([*])([*])C4([*])[*])C([*])([*])C3([*])[*])C([*])([*])C2([*])[*]

The same reaction in each source database:
- VMH METR: 5-Methyltetrahydrofolate + Corrinoid Iron sulfur protein => 5,6,7,8-Tetrahydrofolate + Methylcorrinoid iron sulfur protein
